Organism: Homo sapiens

## Subunits
Early endosome antigen 1 (EEA1, UniProt Q15075). Binds phospholipid vesicles containing phosphatidylinositol 3-phosphate and participates in endosomal trafficking
Ras-related protein Rab-5A (RAB5A, UniProt P20339). Required for the fusion of plasma membranes and early endosomes

Enzyme or complex: RAB5-EEA1 complex